Curated chemical-gene interactions, Comparative Toxicogenomics Database
Organism: Rattus norvegicus

The compound results in increased expression of mRNA:
- Actg1, Adamts4, Calu, Myct1, Nfkbiz, Nrip3 (PMID 21983523)

The compound results in decreased expression of mRNA:
- Adam9, Clic1 (PMID 21983523)

The compound results in increased expression of protein:
- Ren (PMID 6323192)

Interactions in context:
- the compound binds to and results in decreased activity of ADRA2A protein (PMID 8397342)
- [Imipramine co-treated with the compound] results in decreased activity of ADRB1 protein (PMID 2868116)
- the compound inhibits the reaction [[COL2A1 protein co-treated with Adjuvants, Immunologic co-treated with Freund's Adjuvant] results in decreased activity of CAT protein] (PMID 27028940)
- the compound inhibits the reaction [[COL2A1 protein co-treated with Adjuvants, Immunologic co-treated with Freund's Adjuvant] results in increased expression of PTGS2 protein] (PMID 27028940)
- the compound inhibits the reaction [[COL2A1 protein co-treated with Adjuvants, Immunologic co-treated with Freund's Adjuvant] results in increased expression of RELA protein] (PMID 27028940)
- the compound inhibits the reaction [[COL2A1 protein co-treated with Adjuvants, Immunologic co-treated with Freund's Adjuvant] results in increased expression of TNF protein] (PMID 27028940)
- the compound affects the reaction [Norepinephrine affects the expression of and affects the secretion of CRH protein] (PMID 3497798)
- the compound inhibits the reaction [Nitroprusside results in increased expression of and results in increased secretion of CRH protein] (PMID 3497798)
- the compound inhibits the reaction [endotoxin, Escherichia coli results in increased expression of NOS2 protein] (PMID 17637181)
- the compound inhibits the reaction [Lipopolysaccharides results in increased expression of NOS2 protein] (PMID 17637181)
- the compound inhibits the reaction [Clonidine results in decreased expression of NPY mRNA] (PMID 1878751)
- the compound inhibits the reaction [Ethanol results in increased secretion of POMC protein] (PMID 22236039)
- the compound inhibits the reaction [endotoxin, Escherichia coli results in increased expression of PTGS2 protein] (PMID 17637181)
- the compound inhibits the reaction [Lipopolysaccharides results in increased expression of PTGS2 protein] (PMID 17637181)
- Chlorisondamine inhibits the reaction [the compound results in increased expression of REN protein] (PMID 6323192)
- Indomethacin inhibits the reaction [the compound results in increased expression of REN protein] (PMID 6323192)
- Meclofenamic Acid inhibits the reaction [the compound results in increased expression of REN protein] (PMID 6323192)
- Propranolol inhibits the reaction [the compound results in increased expression of REN protein] (PMID 6323192)

Effects on cell and tissue processes:
- the compound inhibits the reaction [Dexmedetomidine inhibits the reaction [Lidocaine results in increased apoptotic process]], in Spine, Lumbar Vertebrae, Neurons (PMID 30240660)
- the compound inhibits the reaction [Synephrine results in increased cAMP biosynthetic process], in Liver (PMID 24287564)
- the compound inhibits the reaction [[Synephrine results in increased cAMP biosynthetic process] which results in increased secretion of Cyclic AMP], in Liver (PMID 24287564)
- the compound inhibits the reaction [Norepinephrine results in decreased excitatory postsynaptic potential], in Amygdala, Neurons (PMID 9240393)
- the compound inhibits the reaction [Norepinephrine inhibits the reaction [Potassium results in increased histamine secretion mediated by immunoglobulin]], in Cerebral Cortex (PMID 2545819)
- the compound promotes the reaction [trecadrine results in increased lipid catabolic process], in Adipocytes, White (PMID 11408957)
- the compound results in increased lipid catabolic process, in Adipocytes, White (PMID 11408957)
- the compound inhibits the reaction [Dexmedetomidine inhibits the reaction [Lidocaine results in increased necrotic cell death]], in Spine, Lumbar Vertebrae, Neurons (PMID 30240660)
- the compound inhibits the reaction [Dexmedetomidine inhibits the reaction [Lidocaine results in increased nucleus disassembly]], in Spine, Lumbar Vertebrae, Neurons (PMID 30240660)
- the compound inhibits the reaction [Synephrine results in increased positive regulation of blood pressure], in Liver, Portal System (PMID 24287564)
- the compound inhibits the reaction [Synephrine results in increased positive regulation of glucose catabolic process to lactate via pyruvate], in Liver (PMID 24287564)
- the compound inhibits the reaction [[Synephrine results in increased positive regulation of glucose catabolic process to lactate via pyruvate] which results in increased secretion of Lactic Acid], in Liver (PMID 24287564)
- the compound inhibits the reaction [Synephrine results in increased positive regulation of glycogen catabolic process], in Liver (PMID 24287564)
- the compound inhibits the reaction [[Synephrine results in increased positive regulation of glycogen catabolic process] which results in increased secretion of Glucose], in Liver (PMID 24287564)
- the compound inhibits the reaction [Synephrine results in increased positive regulation of oxygen metabolic process], in Liver (PMID 24287564)
- the compound inhibits the reaction [[Synephrine results in increased positive regulation of oxygen metabolic process] which results in increased uptake of Oxygen], in Liver (PMID 24287564)
- the compound inhibits the reaction [Synephrine results in increased positive regulation of release of sequestered calcium ion into cytosol], in Liver (PMID 24287564)
- the compound inhibits the reaction [[Synephrine results in increased positive regulation of release of sequestered calcium ion into cytosol] which results in increased secretion of Calcium], in Liver (PMID 24287564)
- Clonidine inhibits the reaction [the compound results in increased regulation of blood pressure], in Cardiovascular System (PMID 6106541)
- Pentobarbital inhibits the reaction [the compound results in decreased regulation of blood pressure], in Cardiovascular System (PMID 6106541)
- Pentobarbital inhibits the reaction [the compound results in increased regulation of blood pressure], in Cardiovascular System (PMID 6106541)
- the compound inhibits the reaction [Pindolol results in decreased regulation of blood pressure], in Blood Vessels (PMID 2767128)
- the compound results in decreased regulation of blood pressure, in Cardiovascular System (PMID 6106541, 6323192)
- the compound results in increased regulation of blood pressure, in Cardiovascular System (PMID 6106541)
- Clonidine inhibits the reaction [the compound results in increased regulation of heart rate], in Heart (PMID 6106541)
- Pentobarbital inhibits the reaction [the compound results in increased regulation of heart rate], in Heart (PMID 6106541)
- the compound results in increased regulation of heart rate, in Heart (PMID 17622865, 6106541, 6323192)
- the compound inhibits the reaction [Estrogens results in decreased response to oxidative stress], in Stomach (PMID 19729004)
- the compound inhibits the reaction [LHB protein results in decreased response to oxidative stress], in Stomach (PMID 19729004)
- the compound inhibits the reaction [Clonidine results in increased vasoconstriction], in Hindlimb (PMID 6088827)
- the compound inhibits the reaction [talipexole results in increased vasoconstriction], in Blood Vessels (PMID 6193354)
- the compound inhibits the reaction [Clonidine results in increased vasodilation], in Mesenteric Arteries (PMID 15910805)

Compound: Yohimbine (MeSH D015016)
